Putative interaction between the microbiome and immune response in CAVD development
Calcific Aortic Valve Disease-Natural History and Future Therapeutic Strategies. Brunilda Alushi, et al. Front Pharmacol. 2020;11:685. PMC7237871, F3

The putative interaction between the microbiome and immune response in CAVD development. Increased shear stress, genetic factors, and oxygen reactive species cause the endothelial damage that allows ox-LDLs, immune and inflammatory cells to infiltrate the valve. Macrophages and ox-LDLs stimulate VICs inflammation through NF-κB/IL-6 signaling pathway. The microbiome and microbial metabolites can modulate the immune system through the intense effect of SFCAs on T cells’ differentiation. Furthermore, the bacterial metabolite TMAO can induce ox-LDL and maintain the inflammatory loop. IL-6, interleukin 6; NF-κB, nuclear factor κ-light-chain enhancer of activated B cells; ox-LDL, oxidized low-density lipoprotein; SCFA, short-chain fatty acid; TMAO-Trimethylamine-N oxide; VECs, valve endothelial cells; VICs, vascular interstitial cells.

Candidate Homo sapiens genes, from OCR of the figure and alias matching: FOXP3, IL6, NFKB1, NFKB2, REL, RELA, RELB
